D-ribose:NADP+ 1-oxidoreductase
KEGG reaction R01079

## Equation
D-Ribose + NADP+ + H2O <=> D-Ribonate + NADPH + H+

## Compounds
* H2O (C00001, H2O)
* NADPH (C00005, C21H30N7O17P3)
* NADP+ (C00006, C21H29N7O17P3)
* H+ (C00080, H)
* D-Ribose (C00121, C5H10O5)
* D-Ribonate (C01685, C5H10O6)

## Substrate-product pairs
* NADPH / NADP+ (RC00001)
* D-Ribose / D-Ribonate (RC00194)

## Enzymes
* ribose 1-dehydrogenase (NADP+) (EC 1.1.1.115)

## Cross-references
* RHEA: 11679
